Category: Autosomal Dominant Emery-Dreifuss Muscular Dystrophy (disorder)
Organism: Homo sapiens
Source: DisGeNet, disease

Members (5):
1. EMD, LMNA, SYNE1, SYNE2, TMEM43